acetyl-aspartyl-glutamyl-valyl-aspartal
organism not stated, Comparative Toxicogenomics Database, MeSH C099158

Acetyl-aspartyl-glutamyl-valyl-aspartal results in decreased activity of protein:
- CASP3 (PMID 10604926)
- CASP9 (PMID 10774788)
